A compound

Properties
  Formula: C2H5O2R

Reactions
  this compound + NAD+ <=> Aldose + NADH + H+ (R02819, EC 1.1.1.21)
  this compound + NADP+ <=> Aldose + NADPH + H+ (R02820, EC 1.1.1.21)
  this compound + Oxygen <=> Aldose + Hydrogen peroxide (R11618, EC 1.1.3.41)

The compound described above: Alditol
KEGG compound C00717
Also called: Glycitol; Sugar alcohol

Comment
  Generic compound in reaction hierarchy

Cross-references
  PubChem: 3983
